CD8+ T-cells
Organism: Homo sapiens
Source: UniProt tissue, tissue

Members (9):
1. CCR5, EOMES, HAVCR2, RAET1L, SIRPG, VIPR1, VIPR2, VSIR, ZFAT